RHEA:54940: (3Z)-decenoyl-[ACP] + malonyl-[ACP] + H(+) = 3-oxo-(5Z)-dodecenoyl-[ACP] + holo-[ACP] + CO2

Left side:
- (3Z)-decenoyl-[ACP]: GENERIC:9927; reactive part O-(S-(3Z)-decenoylpantetheine-4'-phosphoryl)-L-serine residue (CHEBI:78798)
- malonyl-[ACP]: GENERIC:9623; reactive part O-(S-malonylpantetheine-4'-phosphoryl)-L-serine residue (CHEBI:78449)
- H(+) [hydron]: CHEBI:15378; formula H, charge 1; SMILES [H+]
Right side:
- 3-oxo-(5Z)-dodecenoyl-[ACP]: GENERIC:14042; reactive part O-[S-3-oxo-(5Z-dodecenoylpantetheine)-4'-phosphoryl]-L-serine residue (CHEBI:138410)
- holo-[ACP]: GENERIC:9685; reactive part O-(pantetheine-4'-phosphoryl)-L-serine residue (CHEBI:64479)
- CO2 [carbon dioxide]: CHEBI:16526; formula CO2, charge 0; SMILES O=C=O
Reaction SMILES (left to right): *N[C@@H](COP(=O)([O-])OCC(C)(C)[C@@H](O)C(=O)NCCC(=O)NCCSC(=O)C/C=C\CCCCCC)C(*)=O.*N[C@@H](COP(=O)([O-])OCC(C)(C)[C@@H](O)C(=O)NCCC(=O)NCCSC(=O)CC(=O)[O-])C(*)=O.[H+]>>*N[C@@H](COP(=O)([O-])OCC(C)(C)[C@@H](O)C(=O)NCCC(=O)NCCSC(=O)CC(=O)C/C=C\CCCCCC)C(*)=O.*N[C@@H](COP(=O)([O-])OCC(C)(C)[C@@H](O)C(=O)NCCC(=O)NCCS)C(*)=O.O=C=O
Status: approved, chemically balanced.
Gene Ontology function: GO:0004315 3-oxoacyl-[acyl-carrier-protein] synthase activity
Specific form of: a fatty acyl-[ACP] + malonyl-[ACP] + H(+) = a 3-oxoacyl-[ACP] + holo-[ACP] + CO2 (RHEA:22836)

Enzymes curated in Swiss-Prot (7 proteins, 7 organisms):
- Escherichia coli (strain K12): fabB, 3-oxoacyl-[acyl-carrier-protein] synthase 1 (P0A953; physiological direction left-to-right; experimental; PMID:19679654)
- Buchnera aphidicola subsp. Acyrthosiphon pisum (strain APS) (Acyrthosiphon pisum symbiotic bacterium): fabB, 3-oxoacyl-[acyl-carrier-protein] synthase 1 (P57193; physiological direction left-to-right; by similarity)
- Buchnera aphidicola subsp. Baizongia pistaciae (strain Bp): fabB, 3-oxoacyl-[acyl-carrier-protein] synthase 1 (Q89AY4; physiological direction left-to-right; by similarity)
- Buchnera aphidicola subsp. Schizaphis graminum (strain Sg): fabB, 3-oxoacyl-[acyl-carrier-protein] synthase 1 (Q8KA28; physiological direction left-to-right; by similarity)
- Escherichia coli O6:H1 (strain CFT073 / ATCC 700928 / UPEC): fabB, 3-oxoacyl-[acyl-carrier-protein] synthase 1 (P0A954; physiological direction left-to-right; by similarity)
- Haemophilus influenzae (strain ATCC 51907 / DSM 11121 / KW20 / Rd): fabB, 3-oxoacyl-[acyl-carrier-protein] synthase 1 (P43710; physiological direction left-to-right; by similarity)
- Pseudomonas aeruginosa (strain UCBPP-PA14): fabB, 3-oxoacyl-[acyl-carrier-protein] synthase 1 (Q02K94; physiological direction left-to-right; by similarity)

Literature: PMID:8910376
